EC 4.3.1.18: D-Serine ammonia-lyase (BRENDA) (part 1 of 2)
Reaction: D-serine = pyruvate + NH3
Class: Lyases > Carbon-nitrogen lyases > Ammonia-lyases
Synonyms: Serine deaminase, Dehydratase, D-serine, D-Serine dehydrase, D-Hydroxy amino acid dehydratase, D-Serine hydrolase (deaminating), D-Serine deaminase, Dsdase, DSD, EC 4.2.1.14, DsdA, D-serine dehydratase, D-serine ammonia lyase, D-serine ammonia-lyase, DsdSC, chDSD, Dsd1p, PH0054, PA3357, D-Ser dehydratase, DDB_G0289463
BRENDA pathways: purine metabolism; serine metabolism
KEGG pathways: Biosynthesis of secondary metabolites; Glycine, serine and threonine metabolism

Grillo, M.A. Serine dehydratase in animal tissues (1973), Acta Vitaminol. Enzymol., 27, 51-61.
Organisms: Gallus gallus
Substrates and products: D-serine -> pyruvate + NH3
Cofactors: AMP (activates); ATP (activation at low concentrations, inhibition at high concentrations); CMP (activates); IMP (activates); UMP (activates)
Inhibitors (-): ATP (activation at low concentrations, inhibition at high concentrations)
Localisation: soluble
Source tissue: kidney

Faleev, N.G.; Vikha, Yu.K.; Martinkova, N.S.; Belikov, V.M. Enzymes accompanying tyrosine phenol lyase and the problem of its substrate specificity (1983), Curr. Microbiol., 9, 235-240.
Organisms: Citrobacter intermedius, Citrobacter intermedius A-21
Natural substrates and products: D-serine -> ? (adaptive enzyme, which enables cells to grow with D-Ser as the sole source of carbon and nitrogen) [Citrobacter intermedius, Citrobacter intermedius A-21]
Substrates and products: D-serine -> pyruvate + NH3 [Citrobacter intermedius, Citrobacter intermedius A-21]

Federiuk, C.S.; Bayer, R.; Shafer, J.A. Characterization of the catalytic pathway for D-serine dehydratase (1983), J. Biol. Chem., 258, 5379-5385.
Organisms: Escherichia coli
Substrates and products: D-Allothreonine -> ?; D-serine -> pyruvate + NH3; D-threonine -> 2-oxobutanoate + NH3; L-allothreonine -> ?; L-serine -> pyruvate + NH3 (very low activity); L-Thr -> ?
KM: 0.083 mM for D-Thr (pH 5.7, 25°C); 0.086 mM for D-Ser (pH 5.7, 25°C); 0.24 mM for D-Ser (pH 7.8, 5°C); 0.35 mM for D-Ser (pH 7.8, 25°C); 0.68 mM for D-Thr (pH 7.8, 25°C); 1.1 mM for D-allothreonine (pH 5.7, 25°C); 1.68 mM for D-Ser (pH 8.9, 25°C); 2.4 mM for D-allothreonine (pH 7.8, 25°C); 4 mM for L-Ser (pH 7.8, 25°C); 4.9 mM for D-allothreonine (pH 8.9, 25°C); 11 mM for L-Ser (pH 5.8, 25°C); 12.3 mM for L-Ser (pH 8.9, 25°C); 16 mM for D-Thr (pH 8.9, 25°C)
kcat: 0.112 s-1 for D-allothreonine (pH 5.7, 25°C); 0.12 s-1 for L-Ser (pH 5.8, 25°C); 0.14 s-1 for L-Ser (pH 8.9, 25°C); 0.153 s-1 for L-Ser (pH 7.8, 25°C); 0.92 s-1 for D-allothreonine (pH 8.9, 25°C); 0.95 s-1 for D-Thr (pH 5.8, 25°C); 1.8 s-1 for L-allothreonine (pH 7.8, 25°C); 9.4 s-1 for D-Ser (pH 5.7, 25°C); 17.2 s-1 for L-Thr (pH 8.9, 25°C); 19.6 s-1 for L-Thr (pH 7.8, 25°C); 30 s-1 for D-Ser (pH 7.8, 5°C); 48 s-1 for D-Ser (pH 8.9, 25°C); 118 s-1 for D-Ser (pH 7.8, 25°C)

Federiuk, C.S.; Shafer, J.A. A reaction pathway for transimination of the pyridoxal 5'-phosphate in D-serine dehydratase by amino acids (1983), J. Biol. Chem., 258, 5372-5378.
Organisms: Escherichia coli
Reaction and mechanism: D-Serine = pyruvate + NH3 (transimination of the enzyme-linked cofactor pyridoxal 5'-phosphate is at least a two-step process, the first step of which is probably formation of a noncovalent complex between the enzyme and the amino acid)
Substrates and products: D-serine -> pyruvate + NH3
Cofactors: pyridoxal 5'-phosphate (transimination of the enzyme-linked cofactor by D-Ser)

Schiltz, E.; Schmitt, W. Sequence of Escherichia coli D-serine dehydratase (1981), FEBS Lett., 134, 57-62.
Organisms: Escherichia coli
Substrates and products: D-serine -> pyruvate + NH3
Subunits: x * 48790, sequence analysis of peptides
Molecular weight: 48790 Da (x * 48790, sequence analysis of peptides)

Federiuk, C.S.; Shafer, J.A. Inactivation of D-serine dehydratase by alkylamines via a transimination of enzyme-linked cofactor (1981), J. Biol. Chem., 256, 7416-7423.
Organisms: Escherichia coli
Substrates and products: D-serine -> pyruvate + NH3
Cofactors: pyridoxal 5'-phosphate (enzyme linked cofactor)
Inhibitors (-): Ala; alkylamines (inactivation via a transimination of pyridoxal 5'-phosphate); Gly

Schnackerz, K.D.; Ehrlich, J.H.; Giesemann, W.; Reed, T.A. Mechanism of action of D-serine dehydratase. Identification of a transient intermediate (1979), Biochemistry, 18, 3557-3563.
Organisms: Escherichia coli
Reaction and mechanism: D-Serine = pyruvate + NH3 (reaction mechanism, the phosphate group of the substrate-pyridoxal-phosphate complex serves as the main anchoring point during catalysis, intermediate is the Schiff base of alpha-aminoacrylate and pyridoxal 5'-phosphate)
Substrates and products: D-serine -> pyruvate + NH3

Kikuchi, S.; Ishimoto, M. A D-serine dehydratase acting also on L-serine from Klebsiella pneumoniae (1978), J. Biochem., 84, 1133-1138.
Organisms: Klebsiella pneumoniae
Substrates and products: D-serine -> pyruvate + NH3; D-threonine -> 2-oxobutanoate + NH3; L-serine -> pyruvate + NH3
Cofactors: pyridoxal 5'-phosphate (Km: 0.0025 mM); pyridoxal 5'-phosphate (enzyme linked cofactor)
KM: 2.8 mM for D-Ser; 3.6 mM for D-Thr; 20 mM for L-Ser
Specific activity: 0.29 µmol/min/mg (L-Ser); 12 µmol/min/mg (D-Ser)
Subunits: monomer (1 * 40000, SDS-PAGE)
Molecular weight: 40000 Da (1 * 40000, SDS-PAGE); 46000 Da (gel filtration)
pH optimum: 6.5-7.5
pH range: 6-8.5 (pH 6.0: about 30% of maximal activity, pH 8.5: about 60% of maximal activity)

McFall, E. Escherichia coli K-12 mutant forming a temperature-sensitive D-serine deaminase (1975), J. Bacteriol., 121, 1074-1077.
Organisms: Escherichia coli
Protein: wild type strain EM1609 and mutant strain strain EM1610, single site-mutant with a temperature-sensitive D-serine dehydratase
Substrates and products: D-serine -> pyruvate + NH3
Thermal stability: 37 °C (stable at and below, enzyme from mutant strain EM1610); 50 °C (enzyme from wild type strain EM1609 is stable, enzyme from mutant strain EM1610 is rapidly inactivated); 55 °C (enzyme from wild type strain is rapidly inactivated above)

Robinson, W.G.; Labow, R. D-Serine dehydratase (Escherichia coli) (1971), Methods Enzymol., 17B, 356-360.
Organisms: Escherichia coli
Substrates and products: D-serine -> pyruvate + NH3; D-threonine -> 2-oxobutanoate + NH3
Cofactors: pyridoxal 5'-phosphate (1 mol of pyridoxal 5'-phosphate is bound per mol of enzyme to one epsilon-amino group)
KM: 0.7 mM for D-Ser; 0.92 mM for D-Thr
Molecular weight: 37300 Da (analytical ultracentrifugation)
pH optimum: 8
Thermal stability: 22 °C (6 h, 10% loss of activity); 54 °C (1 min, dilute solution, complete loss of activity)
Stability: repeated freezing and thawing over a period of 1 or 2 months causes a 20-30% loss of activity
Storage: 0°C, stable almost indefinitely

Dupourque, D.; Newton, W.A.; Snell, E.E. Purification and properties of D-serine dehydrase from Escherichia coli (1966), J. Biol. Chem., 241, 1233-1238.
Organisms: Escherichia coli
Protein: constitutive mutant
Substrates and products: D-serine -> pyruvate + NH3; D-threonine -> 2-oxobutanoate + NH3
Cofactors: pyridoxal 5'-phosphate (enzyme linked cofactor)
Inhibitors (-): O-methylserine (competitive); Tris (inactivation is prevented by the presence of sufficient K+ or NH4+ and less effectively by Na+ or pyridoxal 5'-phosphate)
KM: 1.3 mM for D-Ser; 3.2 mM for D-Thr
Molecular weight: 40000 Da (sucrose density gradient centrifugation)
pH optimum: 7.8-8
pH range: 6.5-9 (pH 6.5: about 30% of maximal activity, pH 9.0: about 60% of maximal activity)
Stability: resolved completely by dialysis against L-Cys or D-Cys, reactivated by addition of pyridoxal 5'-phosphate

Bloom, F.R. Isolation and characterization of catabolite-resistant mutants in the D-serine deaminase system of Escherichia coli K-12 (1975), J. Bacteriol., 121, 1085-1091.
Organisms: Escherichia coli
Protein: mutants: in the first class of mutants, enzyme synthesis is completely insensitive to catabolite repression; in the second class of mutants the enzyme is partially insensitive to catabolite repression and catabolite repression is reversed by the addition of cAMP binding protein, the constitutive rate of enzyme synthesis is 4fold higher in all mutants of both classes than in the parent
Substrates and products: D-serine -> pyruvate + NH3
Activators (+): pyridoxal 5'-deoxymethylenephosphonate (can substitute for pyridoxal 5'-phosphate, the enzyme exhibits 35-40% of the activity of the native enzyme)

Schackerz, K.D.; Feldmann, K. Pyridoxal-5'-deoxymethylenephosphonate reconstituted D-serine dehydratase: a phosphorus-31 nuclear magnetic resonance study (1980), Biochem. Biophys. Res. Commun., 95, 1832-1838.
Organisms: Escherichia coli
Substrates and products: D-serine -> pyruvate + NH3
Inhibitors (-): Isoserine

Marceau, M.; Lewis, S.D.; Shafer, J.A. The glycine-rich region of Escherichia coli D-serine dehydratase. Altered interactions with pyridoxal 5'-phosphate produced by substitutions of aspartic acid for glycine (1988), J. Biol. Chem., 263, 16934-16941.
Organisms: Escherichia coli
Substrates and products: D-serine -> pyruvate + NH3
Variants: G279D (mutant G279D and G281D, loss of activity, the mutant enzymes form a Schiff base linkage with pyridoxal 5'-phosphate but do not hold the cofactor in a catalytically competent orientation. G279D has 225fold reduced cofactor affinity, the ability to retain a cofactor:glycine complex is decreased 765fold. Mutant G281D has 50fold decreased cofactor affinity, the ability to retain a cofactor:glycine complex is decreased 1970fold); G281D (mutant G279D and G281D, loss of activity, the mutant enzymes form a Schiff base linkage with pyridoxal 5'-phosphate but do not hold the cofactor in a catalytically competent orientation. G279D has 225fold reduced cofactor affinity, the ability to retain a cofactor:glycine complex is decreased 765fold. Mutant G281D has 50fold decreased cofactor affinity, the ability to retain a cofactor:glycine complex is decreased 1970fold)

Pavlasova, E.; Stejskalova, E.; Sikyta, B. Stability of hyperproduction of D-serine deaminase and tryptophanase in Escherichia coli (1987), Biotechnol. Lett., 9, 761-764.
Organisms: Escherichia coli
Substrates and products: D-serine -> pyruvate + NH3
Organism: hyperproducing mutant

Obmolova, G.; Tepliakov, A.; Harutyunyan, E.; Wahler, G.; Schnackerz, K.D. Crystallization and preliminary X-ray studies of D-serine dehydratase from Escherichia coli (1990), J. Mol. Biol., 214, 641-642.
Organisms: Escherichia coli
Substrates and products: D-serine -> pyruvate + NH3
Crystal structure: enzyme complexed with 3-amino-2-hydroxypropionate

Maas, W.K.; Maas, R.; McFall, E. D-Serine deaminase is a stringent selective marker in genetic crosses (1995), J. Bacteriol., 177, 459-461.
Organisms: Escherichia coli
Natural substrates and products: D-serine -> ? (the enzyme enables cells to grow with D-Ser as the sole source of nitrogen)
Substrates and products: D-serine -> pyruvate + NH3
Application: pharmacology (the D-serine dehydratase gene is an excellent marker, especially in the construction of strains for which the use of antibiotic resistance genes as selective markers is not allowed)

Schnackerz, K.D.; Tai, C.H.; Potsch, R.K.W.; Cook, P.F. Substitution of pyridoxal 5'-phosphate in D-serine dehydratase from Escherichia coli by cofactor analogues provides information on cofactor binding and catalysis (1999), J. Biol. Chem., 274, 36935-36943.
Organisms: Escherichia coli
Natural substrates and products: D-serine -> pyruvate + NH3
Cofactors: pyridoxal 5'-phosphate (1 pyridoxal 5'-phosphate per D-serine dehydratase molecule)
Inhibitors (-): DL-2,3-Diaminopropionic acid; DL-O-methyl serine; glycine; Isoserine; L-2,3-diaminopropionic acid; L-alanine; L-serine
Ki: 0.035 mM for DL-2,3-Diaminopropionic acid (25°C, pH 7.8); 0.09 mM for L-2,3-diaminopropionic acid (25°C, pH 7.8); 0.33 mM for Isoserine (25°C, pH 7.8); 3 mM for L-serine (25°C, pH 7.8); 4.9 mM for glycine (25°C, pH 7.8); 17 mM for L-alanine (25°C, pH 7.8); 70 mM for DL-O-methyl serine (25°C, pH 7.8)
KM: 0.35 mM for D-serine (25°C, pH 7.8)
Specific activity: 100 µmol/min/mg
Subunits: monomer (1 * 47920)
Molecular weight: 47920 Da (1 * 47920)
Purification: purified from k12 mutant C6
Names used: D-serine dehydratase; DSD

Roesch, P.L.; Redford, P.; Batchelet, S.; Moritz, R.L.; Pellett, S.; Haugen, B.J.; Blattner, F.R.; Welch, R.A. Uropathogenic Escherichia coli use d-serine deaminase to modulate infection of the murine urinary tract (2003), Mol. Microbiol., 49, 55-67.
Organisms: Escherichia coli
Protein: D-serine deaminase modulates infection of the murine urinary tract
Natural substrates and products: D-serine -> pyruvate + NH3
Names used: DsdA

Schnackerz, K.D.; Keller, J.; Phillips, R.S.; Toney, M.D. Ionization state of pyridoxal 5'-phosphate in d-serine dehydratase, dialkylglycine decarboxylase and tyrosine phenol-lyase and the influence of monovalent cations as inferred by (31)P NMR spectroscopy (2006), Biochim. Biophys. Acta, 1764, 230-238.
Organisms: Escherichia coli
Protein: dsdA (P00926) (K12)
Natural substrates and products: D-serine -> pyruvate + NH3
Substrates and products: D-serine -> pyruvate + NH3 (25°C)
Cofactors: pyridoxal 5'-phosphate
Inhibitors (-): Isoserine
Ki: 0.46 mM for Isoserine
Subunits: monomer (1 * 47920, calculated from amino acid sequence)
Molecular weight: 47920 Da (1 * 47920, calculated from amino acid sequence)
Names used: D-serine dehydratase; DSD; EC 4.2.1.14 (formerly)

Shleper, M.; Kartvelishvily, E.; Wolosker, H. D-Serine is the dominant endogenous coagonist for NMDA receptor neurotoxicity in organotypic hippocampal slices (2005), J. Neurosci., 25, 9413-9417.
Organisms: Escherichia coli, Escherichia coli CFT073
Protein: recombinant enzyme [Escherichia coli, Escherichia coli CFT073]
Natural substrates and products: D-serine -> pyruvate + NH3 [Escherichia coli, Escherichia coli CFT073]
KM: 0.1 mM for D-serine [Escherichia coli]
kcat: 15.7 s-1 for D-serine [Escherichia coli]
Cloning: expression in Escherichia coli [Escherichia coli]
Purification: to homogeneity [Escherichia coli]
Application: degradation (the enzyme is applied to remove endogenous D-serine from organotypic hippocampal slices. Complete removal of D-serine virtually abolishes NMDA-elicited neurotoxicity) [Escherichia coli]
Names used: D-Serine deaminase [Escherichia coli]; DsdA [Escherichia coli]

Erikson, O.; Hertzberg, M.; Naesholm, T. The dsdA gene from Escherichia coli provides a novel selectable marker for plant transformation (2005), Plant Mol. Biol., 57, 425-433.
Organisms: Escherichia coli
Protein: dsdA (P00926)
Natural substrates and products: D-serine -> pyruvate + NH3
Application: molecular biology (the dsdA gene is used as a selectable marker for transformation of Arabidopsis)
Names used: D-serine ammonia lyase

Vorachek-Warren, M.K.; McCusker, J.H. DsdA (D-serine deaminase): A new heterologous MX cassette for gene disruption and selection in Saccharomyces cerevisiae (2004), Yeast, 21, 163-171.
Organisms: Escherichia coli
Protein: dsdA (P00926)
Natural substrates and products: S-serine -> pyruvate + NH3
Cloning: expression in Saccharomyces cerevisiae
Names used: D-Serine deaminase

Tanaka, H.; Yamamoto, A.; Ishida, T.; Horiike, K. Simultaneous measurement of D-serine dehydratase and d-amino acid oxidase activities by the detection of 2-oxo-acid formation with reverse-phase high-performance liquid chromatography (2007), Anal. Biochem., 362, 83-88.
Organisms: Gallus gallus, Rattus norvegicus
Protein: Sprague-Dawley male rat [Rattus norvegicus]
Natural substrates and products: D-serine -> pyruvate + NH3 [Gallus gallus, Rattus norvegicus]
Specific activity: not detectable, activity of DSD in rats is compared to the activity of DSD in chicken [Rattus norvegicus]; 0.0004 µmol/min/mg (liver) [Gallus gallus]; 0.0004 µmol/min/mg (brain) [Gallus gallus]; 0.0044 µmol/min/mg (kidney) [Gallus gallus]
Source tissue: brain [Gallus gallus, Rattus norvegicus]; kidney [Gallus gallus, Rattus norvegicus]; liver [Gallus gallus, Rattus norvegicus]
pH optimum: 7.6 (activity assay) [Gallus gallus, Rattus norvegicus]
Temperature optimum: 37 °C (activity assay) [Gallus gallus, Rattus norvegicus]
Names used: D-serine ammonia-lyase [Gallus gallus, Rattus norvegicus]; D-serine dehydratase [Gallus gallus, Rattus norvegicus]; DSD [Gallus gallus, Rattus norvegicus]

Ito, T.; Takahashi, K.; Naka, T.; Hemmi, H.; Yoshimura, T. Enzymatic assay of D-serine using D-serine dehydratase from Saccharomyces cerevisiae (2007), Anal. Biochem., 371, 167-172.
Organisms: Saccharomyces cerevisiae
Natural substrates and products: D-serine -> pyruvate + NH3
pH optimum: 8 (activity assay)
Temperature optimum: 30 °C (activity assayed by the determination of the ammonia formend from D-serine); 37 °C (D-serine assay with the LDH-coupling method, the amount of released pyruvate is measured)
Cloning: into the pET15b vector for expression in Escherichia coli BL21DE3 cells
Purification: using a Ni-chelating DEAE-TOYOPEARL and a gel permeation column, from 1 l culture 8 mg Dsd1p is obtained
Application: medicine (the established enzymatic method could be used for the quantitative determination of D-serine in human urine)
Names used: D-serine ammonia-lyase; D-serine dehydratase; DSD

Ito, T.; Hemmi, H.; Kataoka, K.; Mukai, Y.; Yoshimura, T. A novel zinc-dependent D-serine dehydratase from Saccharomyces cerevisiae (2008), Biochem. J., 409, 399-406.
Organisms: Saccharomyces cerevisiae
Natural substrates and products: D-serine -> pyruvate + NH3
Substrates and products: beta-chloro-D-alanine -> 3-chloro-D-alanine (activity of approximately 2%); D-threonine -> 2-oxobutanoate + NH3 (activity of approximately 3%)
Cofactors: pyridoxal 5'-phosphate (PLP)
Metals and ions: Zn2+
Inhibitors (-): EDTA (5 mM, DsdSC activity with pyridoxal 5'-phosphate 10.2%, without 10.0%); hydroxylamine (5 mM, DsdSC activity with pyridoxal 5'-phosphate 64.4%, without 23.7%); N-ethylmaleimide (5 mM, DsdSC activity with pyridoxal 5'-phosphate 19.5%, without 8.7%); phenylhydrazin (5 mM, DsdSC activity with pyridoxal 5'-phosphate 97.1%, without 4.2%); Sodium cyanoborohydride (5 mM, DsdSC activity with pyridoxal 5'-phosphate 20.9%, without 12.1%)
KM: 0.13 mM for D-threonine (untreated); 0.17 mM for D-threonine (EDTA-treated + 2.5 microM ZnCl2); 0.19 mM for D-serine (EDTA-treated); 0.39 mM for D-serine (untreated); 0.48 mM for D-serine (EDTA-treated + 2.5 microM ZnCl2); 0.98 mM for beta-Chloro-D-alanine (EDTA-treated); 1.45 mM for beta-Chloro-D-alanine (untreated); 2.45 mM for beta-Cl-D-alanine (EDTA-treated + 2.5 microM ZnCl2)
kcat: 0.22 s-1 for beta-Chloro-D-alanine (untreated); 0.24 s-1 for beta-Chloro-D-alanine (EDTA-treated + 2.5 microM ZnCl2); 0.34 s-1 for D-threonine (EDTA-treated + 2.5 microM ZnCl2); 0.43 s-1 for D-threonine (untreated); 0.48 s-1 for beta-Chloro-D-alanine (EDTA-treated); 1.67 s-1 for D-serine (EDTA-treated); 12.5 s-1 for D-serine (EDTA-treated + 2.5 microM ZnCl2); 13.1 s-1 for D-serine (untreated)
Subunits: dimer
Molecular weight: 50000 Da (determined by SDS-PAGE); 50060 Da (calculated molecular mass); 118000 Da (dimer, determined by gel filtration)
pH optimum: 8 (ammonia assay); 8 (pyruvate assay)
Temperature optimum: 30 °C (ammonia assay); 30 °C (pyruvate assay)
Cloning: into the pET15b vector for expression in Escherichia coli BL21DE3 cells
Purification: using a Ni2+-chelating column and a DEAE-TOYOPEARL column
Names used: D-serine ammonia-lyase; D-serine dehydratase; DSD; DsdSC

Anfora, A.T.; Haugen, B.J.; Roesch, P.; Redford, P.; Welch, R.A. Roles of serine accumulation and catabolism in the colonization of the murine urinary tract by Escherichia coli CFT073 (2007), Infect. Immun., 75, 5298-5304.
Organisms: Escherichia coli
Natural substrates and products: L-serine -> pyruvate + NH3
Substrates and products: D-serine -> pyruvate + NH3
Temperature optimum: 37 °C (activity assay)
Application: medicine (loss of serine deaminase activity results in a hypercolonization phenotype, hypercolonization plays a role in urinary tract infections)
Names used: D-Serine deaminase; DsdA; Serine deaminase

Tanaka, H.; Yamamoto, A.; Ishida, T.; Horiike, K. D-serine dehydratase from chicken kidney: A vertebral homologue of the cryptic enzyme from Burkholderia cepacia (2008), J. Biochem., 143, 49-57.
Organisms: Gallus gallus
Protein: adult male White Leghorn chicken
Natural substrates and products: D-serine -> pyruvate + NH3
Substrates and products: D-threonine -> ?; L-serine -> pyruvate + NH3
Cofactors: pyridoxal 5'-phosphate
Inhibitors (-): Aminooxyacetate; hydroxylamine
KM: 0.131 mM for D-serine; 0.312 mM for D-threonine; 12.3 mM for L-serine
kcat: 0.0512 s-1 for D-threonine; 0.197 s-1 for L-serine; 0.811 s-1 for D-serine; 6.08 s-1 for D-serine
Specific activity: 0.004 µmol/min/mg (crude extract); 0.094 µmol/min/mg (DEAE-Sepharose purified); 0.52 µmol/min/mg (ammonium sulfate precipitation); 0.91 µmol/min/mg (Mono Q purified); 1.09 µmol/min/mg (Hydroxyapatite purified); 1.39 µmol/min/mg (SuperSW3000 purified)
Source tissue: kidney (proximal tubule)
Subunits: heterodimer (1 * 40000 + 1 * 40400, SDS-PAGE)
Molecular weight: 40000 Da (monomer 1, determined by SDS-PAGE); 40400 Da (monomer 2, determined by SDS-PAGE); 77000 Da (molecular weight of the native enzyme, estimated by GC-LALLS)
pH optimum: 7.8 (activity assay); 9
pH range: 6.5-11.5 (in the range of pH 6.5-11.5 the enzyme has an activity between 50 and 100% with an maximum at pH 9)
Temperature optimum: 37 °C (activity assay)
Cloning: into the pCR4-TOPO vector for sequencing
Purification: from chicken kidneys using a DEAE-Sepharose, a hydroxyapatite, a Mono Q HR5/5 and a TSKgel SuperSW3000 column
Names used: D-serine ammonia-lyase; D-serine dehydratase; DSD

Baldassarre, M.; Scire, A.; Fiume, I.; Tanfani, F. Insights into the structural properties of D-serine dehydratase from Saccharomyces cerevisiae: an FT-IR spectroscopic and in silico approach (2011), Biochimie, 93, 542-548.
Organisms: Saccharomyces cerevisiae
Cofactors: pyridoxal 5'-phosphate (Dsd adopts a fold that is characteristic of type III pyridoxal-dependent enzymes)
Crystal structure: homology model of Dsd. In this model, Dsd adopts a fold that is characteristic of type III pyridoxal-dependent enzymes, consisting of an alpha/beta TIM-barrel and a beta-sandwich domain at the N- and C-termini, respectively. Analysis of the Amide I and Amide III infrared bands reveals that the amounts of 24% alpha, 29% b and 47% unordered structures correlate well with those derived from the model, 25%, 29% and 46% respectively

Baldassarre, M.; Scire, A.; Tanfani, F. Turning pyridoxal-5-phosphate-dependent enzymes into thermostable binding proteins: D-Serine dehydratase from bakers yeast as a case study (2012), Biochimie, 94, 479-486.
Organisms: Saccharomyces cerevisiae
Cofactors: pyridoxal 5'-phosphate (reduction of the aldimine linkage tethering PLP to recombinant, tagged D-serine dehydratase by treatment with NaBH4 so as to yield an inactive form of the holoenzyme, DsdR, which is further treated with a protease in order to remove the amino-terminal purification tag. Fourier Transform infrared spectroscopic analysis reveals that both the reduced form DsdR and the reduced/detagged form DsdRD maintain the overall secondary structure of wild-type, but feature a significantly increased thermal stability. The observed Tm values for DsdR and for DsdRD shift to 71.5°C and 73.3°C, respectively, resulting in nearly 11° and 13° higher than the one measured for wild-type. Though catalytically inert, DsdRD retains the ability to enantioselectively bind its natural substrate)
Variants: reduction of the aldimine linkage tethering PLP to recombinant, tagged D-serine dehydratase by treatment with NaBH4 so as to yield an inactive form of the holoenzyme, DsdR, which is further treated with a protease in order to remove the amino-terminal purification tag. Fourier Transform infrared spectroscopic analysis reveals that both the reduced form DsdR and the reduced/detagged form DsdRD maintain the overall secondary structure of wild-type, but feature a significantly increased thermal stability. The observed Tm values for DsdR and for DsdRD shift to 71.5°C and 73.3°C, respectively, resulting in nearly 11° and 13° higher than the one measured for wild-type. Though catalytically inert, DsdRD retains the ability to enantioselectively bind its natural substrate
Thermal stability: 71.5 °C (inactive form DsdR of the holoenzyme, obtained by reduction of the aldimine linkage tethering PLP to recombinant, tagged D-serine dehydratase by treatment with NaBH4); 73.3 °C (inactive form DsdR of the holoenzyme, obtained by reduction of the aldimine linkage tethering PLP to recombinant, tagged D-serine dehydratase by treatment with NaBH4, which is further treated with a protease in order to remove the amino-terminal purification tag)

Bharath, S.R.; Bisht, S.; Savithri, H.S.; Murthy, M.R. Crystal structures of open and closed forms of D-serine deaminase from Salmonella typhimurium - implications on substrate specificity and catalysis (2011), FEBS J., 278, 2879-2891.
Organisms: Salmonella enterica subsp. enterica serovar Typhimurium
Substrates and products: D-allo-Thr -> 2-oxobutanoate + NH3; D-Ser -> pyruvate + NH3; D-Thr -> 2-oxobutanoate + NH3; L-Ser => pyruvate + NH3
KM: 0.42 mM for D-Ser (pH 7.5, 37°C, buffer K+-phosphate); 0.45 mM for D-Thr (pH 7.5, 37°C, buffer Na+-phosphate); 0.53 mM for D-Thr (pH 7.5, 37°C, buffer K+-phosphate); 0.63 mM for D-allo-Thr (pH 7.5, 37°C, buffer Na+-phosphate); 0.87 mM for D-Ser (pH 7.5, 37°C, buffer Na+-phosphate); 0.88 mM for D-allo-Thr (pH 7.5, 37°C, buffer K+-phosphate); 10.2 mM for L-Ser (pH 7.5, 37°C, buffer K+-phosphate); 11.8 mM for L-Ser (pH 7.5, 37°C, buffer Na+-phosphate)
Specific activity: 2.09 µmol/min/mg (wild-type, pH 7.5, 37°C); 2.12 µmol/min/mg (selenomethionine labelled enzyme, pH 7.5, 37°C)
Crystal structure: both wild-type and selenomethionine labelled holoenzyme, to 2.4 and 1.9 A resolution, respectively. Significant electron density is not observed for the cofactor pyridoxal 5'-phosphate. Wild-type enzyme is in an open conformation while selenomethionine enzyme, crystallized in the presence of isoserine, is in a closed conformation suggesting that the enzyme is likely to undergo conformational changes upon binding of substrate. Thr166 may be involved in abstraction of proton from the Calpha atom of the substrate
Cloning: expression in Escherichia coli
Purification: recombinant protein
Names used: DSD

Tanaka, H.; Senda, M.; Venugopalan, N.; Yamamoto, A.; Senda, T.; Ishida, T.; Horiike, K. Crystal structure of a zinc-dependent D-serine dehydratase from chicken kidney (2011), J. Biol. Chem., 286, 27548-27558.
Organisms: Gallus gallus
Substrates and products: D-serine -> pyruvate + NH3 (none of the reaction products that would be expected from side reactions of the PLP-D-serine Schiff base are detected during the more than 6000 catalytic cycles of dehydration, indicating high reaction specificity. Neither transamination product 3-hydroxypyruvate, retro-aldol cleavage product glycine, decarboxylation product 2-aminoethanol, or racemization product L-serine are detected)
Metals and ions: Mn2+ (the addition of Mn2+ induces a maximal recovery of 20% of the original activity in the EDTA-treated enzyme); no activation of the EDTA-treated enzyme is obtained after the addition of other divalent cations such as Mg2+, Ca2+, Cu2+ and Ni2+; Zn2+ (the enzyme activity on D-serine decreases 20fold by EDTA treatment and recovers nearly completely by the addition of Zn2+. The hydroxyl group of D-serine directly coordinates the zinc ion, and the epsilon-NH2 group of Lys45 is a short distance from the substrate C-atom. The alpha-proton abstraction from D-serine by Lys45 and the elimination of the hydroxyl group seem to occur with the assistance of the zinc ion, resulting in the strict reaction specificity)
Inhibitors (-): EDTA (the enzyme activity on D-serine decreases 20fold by EDTA treatment and recovers nearly completely by the addition of Zn2+)
Source tissue: kidney
Crystal structure: to 1.9 A resolution. In the active site pocket, a zinc ion that coordinates His347 and Cys349 is located near the PLP-Lys45 Schiff base. A theoretical model of the enzyme-D-serine complex suggests that the hydroxyl group of D-serine directly coordinates the zinc ion, and that the epsilon-NH2 group of Lys45 is a short distance from the substrate C-atom. The alpha-proton abstraction from D-serine by Lys45 and the elimination of the hydroxyl group seem to occur with the assistance of the zinc ion, resulting in the strict reaction specificity
Renaturation: the enzyme activity on D-serine decreases 20fold by EDTA treatment and recovers nearly completely by the addition of Zn2+

Suzuki, C.; Murakami, M.; Yokobori, H.; Tanaka, H.; Ishida, T.; Horiike, K.; Nagata, Y. Rapid determination of free d-serine with chicken D-serine dehydratase (2011), J. Chromatogr. B, 879, 3326-3330.
Organisms: Gallus gallus
Cofactors: pyridoxal 5'-phosphate (20 microM, increases pyruvate formation by 28%)
Application: analysis (development of a simple, rapid, and inexpensive method of measuring the concentration of intrinsic free D-serine in tissue samples. The method uses chicken D-serine dehydratase in an enzymatic reaction to produce pyruvate, which is detected spectrophotometrically. The presence of Zn2+ or EDTA dioes not have any effect on pyruvate formation under the present assay conditions. The method is not affected by the presence of a large excess of L-serine, nor by the presence of tissue extracts, and accurately determines concentrations of 2-30 microM of D-serine. The entire assay requires only 60 min)

Naka, T.; Ito, T.; Hemmi, H.; Yoshimura, T. A highly sensitive enzymatic assay for D- and total serine detection using D-serine dehydratase from Saccharomyces cerevisiae (2010), J. Mol. Catal. B, 67, 150-154.
Organisms: Saccharomyces cerevisiae
Application: analysis (enzymatic assay for D-serine. D-serine dehydratase converts D-serine to pyruvate, which is in turn oxidized by pyruvate oxidase. Then, in the presence of horseradish peroxidase, hydrogen peroxide formed during the oxidation converts 10-acetyl-3,7-dihydroxy-phenoxazine, i.e. Amplex Red, to resorufin, which exhibits a strong fluorescence. This improved assay can be used to determine the concentration of D-serine in calf serum)

Senda, M.; Tanaka, H.; Ishida, T.; Horiike, K.; Senda, T. Crystallization and preliminary crystallographic analysis of D-serine dehydratase from chicken kidney (2011), Acta Crystallogr. Sect. F, 67, 147-149.
Organisms: Gallus gallus
Protein: DSD (A9CP13)
Source tissue: kidney
Crystal structure: crystallized by the hanging-drop vapour-diffusion method using PEG 4000 and 2-propanol as precipitants. The crystal belong to space group P422, with unit-cell parameters a = 105.0, c = 81.89 A, and diffract to 2.09 A resolution
Names used: chDSD; D-serine dehydratase

Nishimura, Y.; Tanaka, H.; Ishida, T.; Imai, S.; Matsusue, Y.; Agata, Y.; Horiike, K. Immunohistochemical localization of D-serine dehydratase in chicken tissues (2014), Acta Histochem., 116, 702-707.
Organisms: Gallus gallus
Cofactors: pyridoxal 5'-phosphate
Metals and ions: Zn2+ (required)
Source tissue: brain (brain, cerebellum show about 6fold-higher activity than cerebrum. Expression detected in in Bergmann-glia cells of the cerebellum and in astrocytes); cerebellum (brain, cerebellum show about 6fold-higher activity than cerebrum); cerebrum (brain, cerebellum show about 6fold-higher activity than cerebrum); kidney (highest activity found in kidney. Expression in proximal tubule cells)
Names used: D-serine dehydratase; DSD